Protein: SGK3 (serum/glucocorticoid regulated kinase family member 3)
Organism: Homo sapiens
Source: PhosphoSitePlus regulatory sites
Protein type: EC 2.7.11.1; KINASE; Kinase, protein; Protein kinase, AGC; Protein kinase, Ser/Thr (non-receptor)
UniProt: Q96BR1

Modified sites with a known effect (2):
- T320 phosphorylation: AISDTTTtFCGTPEY | domain Pkinase | function: phosphorylation; enzymatic activity, induced | note: induces substrate phosphorylation; lost in SGK3 c.979-96TgtA variant | PMID 31821448; 34181950
- S486 phosphorylation: DDAFVGFsYAPPSED | domain Pkinase_C | function: molecular association, regulation; enzymatic activity, induced | protein binding: ITCH (induced); PDK1 (induced) | note: CISK interaction with ITCH inhibits CXCR4 degradation. | PMID 14604990; 16888620
